Relations of Homo sapiens TMEM14C in Comparative Toxicogenomics Database, through Pathway Commons
Pathway Commons computed the links between genes from records about chemicals. Many just mean that two genes share a chemical or a treatment in the cited papers.

TMEM14C has its expression controlled by TP73.
TMEM14C has its state changed by AQP7 [PMID 11972053, 32406909]; AQP9 [PMID 11972053, 19341753, 32406909]; AS3MT [PMID 28537708, 32406909]; CTSL [PMID 23968587, 32406909]; GSTO1 [PMID 16930657, 32406909]; PNP [PMID 12928150, 19248796, 32406909]; SLCO1B1 [PMID 16479312, 32406909].
TMEM14C is affected by 17beta-estradiol [PMID 23019147]; CD437 [PMID 12958071]; Lactic Acid [PMID 30851411]; arsenite(3-) [PMID 32406909]; benzo[a]pyrene [PMID 27901495]; bisphenol A [PMID 33376534]; cadmium atom [PMID 35301059]; chloropicrin [PMID 26352163]; cisplatin [PMID 27594783]; dicrotophos [PMID 28302478]; disodium selenite [PMID 18175754]; doxorubicin [PMID 29803840]; ethyl methanesulfonate [PMID 23649840]; ivermectin [PMID 32959892]; methyl methanesulfonate [PMID 23649840]; perfluorononanoic acid [PMID 25812627]; perfluorooctanoic acid [PMID 16221955, 25812627]; picoxystrobin [PMID 33512557]; protein kinase inhibitor [PMID 28003376]; rotenone [PMID 33512557]; sirolimus [PMID 21245298]; valproic acid [PMID 25979313].
TMEM14C is in a complex with G3BP1.